MNXR190894: DCTP cytidine 5'-phosphotransferase

Reaction: CMP + H(+) + dCDP = cytidine + dCTP
Mass and charge balanced.
Compounds:
- CMP (MNXM1103302; chebi:60377), C9H12N3O8P, charge -2, SMILES NC1=NC(=O)N([C@@H]2O[C@H](COP(=O)([O-])[O-])[C@@H](O)[C@H]2O)C=C1
- H(+) (MNXM1; mnx:PROTON), H, charge 1, SMILES [H+]
- dCDP (MNXM411; chebi:58593), C9H12N3O10P2, charge -3, SMILES NC1=NC(=O)N([C@H]2C[C@H](O)[C@@H](COP(=O)([O-])OP(=O)([O-])[O-])O2)C=C1
- cytidine (MNXM1363925; chebi:17562), C9H13N3O5, charge 0, SMILES NC1=NC(=O)N([C@@H]2O[C@H](CO)[C@@H](O)[C@H]2O)C=C1
- dCTP (MNXM360; chebi:61481), C9H12N3O13P3, charge -4, SMILES NC1=NC(=O)N([C@H]2C[C@H](O)[C@@H](COP(=O)([O-])OP(=O)([O-])OP(=O)([O-])[O-])O2)C=C1
EC numbers: 2.7.1.48 (uridine/cytidine kinase)

The same reaction in each source database:
- BiGG DCPP (DCTP cytidine 5'-phosphotransferase): CMP C9H12N3O8P + DCDP C9H12N3O10P2 = Cytidine + DCTP C9H12N3O13P3
- BiGG DCTCP (DCTP:cytidine 5'-phosphotransferase): CMP C9H12N3O8P + DCDP C9H12N3O10P2 + H+ = Cytidine + DCTP C9H12N3O13P3
- ModelSEED rxn01705 (dCTP:cytidine 5'-phosphotransferase; R02371): dCTP + Cytidine = CMP + H+ + dCDP
- VMH URIK10: dCTP + Cytidine => h + CMP + dCDP
